# CNK1-SRC-RAF1 complex

Organism: Homo sapiens
Source: CORUM
Cell line: HEK 293T cells
Purification: anti tag coimmunoprecipitation
Reference: PMID 15845549

The results indicated that CNK1 regulates the Src-dependent activation of Raf-1 only under optimized conditions. Too low or too high amounts of CNK1 prevented the formation of the trimeric complex and promoted dimerization between CNK1 and Src or Raf-1, thereby preventing activation of Raf-1 by Src. It is described that CNK1 acts as a scaffold protein that assembles and coordinates two kinases of a single signaling pathway (PMID: 15845549).

Subunits (3):
- RAF1 (Raf-1 proto-oncogene, serine/threonine kinase): RAF proto-oncogene serine/threonine-protein kinase
- SRC (SRC proto-oncogene, non-receptor tyrosine kinase): Proto-oncogene tyrosine-protein kinase Src
- CNKSR1 (connector enhancer of kinase suppressor of Ras 1): Connector enhancer of kinase suppressor of ras 1

Functions: signaling; protein serine/threonine kinase binding; protein tyrosine kinase binding
Drugs: The clinically approved drugs both, dasatinib and bosutinib, are Src/Abl kinase inhibitor drugs and induce anti-inflammatory macrophages by inhibiting the salt-inducible kinases (PMID: 24692691; 25351958). Dasatinib potently inhibits the proliferation of many Triple-negative breast cancer (TNBC) cell lines. Bosutinib reduced the efficacy of Dasatinib in triple-negative breast cancer cell lines (PMID: 24692691).
